Left side:
- D-dopa [D-dopa zwitterion]: CHEBI:149689; formula C9H11NO4, charge 0; SMILES [NH3+][C@H](Cc1ccc(O)c(O)c1)C(=O)[O-]
- O2 [dioxygen]: CHEBI:15379; formula O2, charge 0; SMILES O=O
- H2O [water]: CHEBI:15377; formula H2O, charge 0; SMILES O
Right side:
- 3-(3,4-dihydroxyphenyl)pyruvate [3,4-dihydroxyphenylpyruvate]: CHEBI:29055; formula C9H7O5, charge -1; SMILES O=C([O-])C(=O)Cc1ccc(O)c(O)c1
- H2O2 [hydrogen peroxide]: CHEBI:16240; formula H2O2, charge 0; SMILES OO
- NH4(+) [ammonium]: CHEBI:28938; formula H4N, charge 1; SMILES [NH4+]
Reaction SMILES (left to right): [NH3+][C@H](CC1=CC=C(O)C(O)=C1)C(=O)[O-].O=O.[H]O[H]>>O=C([O-])C(=O)CC1=CC(O)=C(O)C=C1.[H]OO[H].[H][N+]([H])([H])[H]
Status: approved, chemically balanced.

Enzymes curated in Swiss-Prot (8 proteins, 8 organisms):
- Homo sapiens (Human): DAO, D-amino-acid oxidase (P14920; physiological direction left-to-right; experimental; PMID:17088322, PMID:17303072, PMID:29326945)
- Cavia porcellus (Guinea pig): DAO, D-amino-acid oxidase (Q9Z1M5; physiological direction left-to-right; by similarity)
- Cricetulus griseus (Chinese hamster) (Cricetulus barabensis griseus): DAO, D-amino-acid oxidase (Q9Z302; physiological direction left-to-right; by similarity)
- Macaca fascicularis (Crab-eating macaque) (Cynomolgus monkey): DAO, D-amino-acid oxidase (A2V9Y8; physiological direction left-to-right; by similarity)
- Mus musculus (Mouse): Dao, D-amino-acid oxidase (P18894; physiological direction left-to-right; by similarity)
- Oryctolagus cuniculus (Rabbit): DAO, D-amino-acid oxidase (P22942; physiological direction left-to-right; by similarity)
- Rattus norvegicus (Rat): Dao, D-amino-acid oxidase (O35078; physiological direction left-to-right; by similarity)
- Sus scrofa (Pig): DAO, D-amino-acid oxidase (P00371; physiological direction left-to-right; by similarity)

Literature: PMID:17088322, PMID:17303072

These participants make up RHEA:70971: D-dopa + O2 + H2O = 3-(3,4-dihydroxyphenyl)pyruvate + H2O2 + NH4(+)
Gene Ontology function: GO:0003884 D-amino-acid oxidase activity
Specific form of: a D-alpha-amino acid + O2 + H2O = a 2-oxocarboxylate + H2O2 + NH4(+) (RHEA:21816)
